A compound

[Properties]
- Formula: C21H32O3
- Exact mass: 332.2351
- Mol weight: 332.48

[Reactions]
- Pregnenolone + [Reduced NADPH---hemoprotein reductase] + Oxygen <=> this compound + [Oxidized NADPH---hemoprotein reductase] + H2O (R03784, EC 1.14.14.16)
- this compound + NAD+ <=> 11-Deoxycorticosterone + NADH + H+ (R04163, EC 1.1.1.145, 5.3.3.1)

[Pathways]
- Steroid hormone biosynthesis (map00140)

[Classification]
- Lipids > ST  Sterol lipids > ST02 Steroids > ST0203 C21 steroids (gluco/mineralocorticoids, progestogins) and derivatives

This compound is 21-Hydroxypregnenolone.
KEGG compound C05485
Also called: 3beta,21-Dihydroxypregn-5-en-20-one

[Cross-references]
- CAS: 1164-98-3
- PubChem: 7845
- LIPIDMAPS: LMST02030167
- NIKKAJI: J924.614B
